LY-465608
Type: synthetic organic

Targets:
- Peroxisome proliferator-activated receptor-α [PPARA] (agonist; pIC50 6.8; human; PMID 11405642, 15115385)
- Peroxisome proliferator-activated receptor-γ [PPARG] (agonist, full agonist, non-selective; pIC50 6.3; human; PMID 11405642)